NEURL1B
Organism: Homo sapiens
Identifier: A8MQ27
Protein name: E3 ubiquitin-protein ligase NEURL1B

Regulation collected from pathway and interaction resources:
- BIRC6+RPS27A complex activates NEURL1B [SIGNOR; PMID 34199813]
- BIRC6+UBA52 complex activates NEURL1B [SIGNOR; PMID 34199813]
- BIRC6+UBB complex activates NEURL1B [SIGNOR; PMID 34199813]
- BIRC6+UBC complex activates NEURL1B [SIGNOR; PMID 34199813]
- RPS27A+UBE2A complex activates NEURL1B [SIGNOR; PMID 34199813]
- RPS27A+UBE2B complex activates NEURL1B [SIGNOR; PMID 34199813]
- RPS27A+UBE2C complex activates NEURL1B [SIGNOR; PMID 34199813]
- RPS27A+UBE2D1 complex activates NEURL1B [SIGNOR; PMID 34199813]
- RPS27A+UBE2D2 complex activates NEURL1B [SIGNOR; PMID 34199813]
- RPS27A+UBE2D3 complex activates NEURL1B [SIGNOR; PMID 34199813]
- RPS27A+UBE2D4 complex activates NEURL1B [SIGNOR; PMID 34199813]
- RPS27A+UBE2E1 complex activates NEURL1B [SIGNOR; PMID 34199813]
- RPS27A+UBE2E2 complex activates NEURL1B [SIGNOR; PMID 34199813]
- RPS27A+UBE2E3 complex activates NEURL1B [SIGNOR; PMID 34199813]
- RPS27A+UBE2G1 complex activates NEURL1B [SIGNOR; PMID 34199813]
- RPS27A+UBE2G2 complex activates NEURL1B [SIGNOR; PMID 34199813]
- RPS27A+UBE2H complex activates NEURL1B [SIGNOR; PMID 34199813]
- RPS27A+UBE2I complex activates NEURL1B [SIGNOR; PMID 34199813]
- RPS27A+UBE2J1 complex activates NEURL1B [SIGNOR; PMID 34199813]
- RPS27A+UBE2J2 complex activates NEURL1B [SIGNOR; PMID 34199813]
- RPS27A+UBE2K complex activates NEURL1B [SIGNOR; PMID 34199813]
- RPS27A+UBE2L3 complex activates NEURL1B [SIGNOR; PMID 34199813]
- RPS27A+UBE2L5 complex activates NEURL1B [SIGNOR; PMID 34199813]
- RPS27A+UBE2L6 complex activates NEURL1B [SIGNOR; PMID 34199813]
- RPS27A+UBE2M complex activates NEURL1B [SIGNOR; PMID 34199813]
- RPS27A+UBE2N complex activates NEURL1B [SIGNOR; PMID 34199813]
- RPS27A+UBE2NL complex activates NEURL1B [SIGNOR; PMID 34199813]
- RPS27A+UBE2Q1 complex activates NEURL1B [SIGNOR; PMID 34199813]
- RPS27A+UBE2Q2 complex activates NEURL1B [SIGNOR; PMID 34199813]
- RPS27A+UBE2R2 complex activates NEURL1B [SIGNOR; PMID 34199813]
- RPS27A+UBE2S complex activates NEURL1B [SIGNOR; PMID 34199813]
- RPS27A+UBE2T complex activates NEURL1B [SIGNOR; PMID 34199813]
- RPS27A+UBE2U complex activates NEURL1B [SIGNOR; PMID 34199813]
- RPS27A+UBE2V1 complex activates NEURL1B [SIGNOR; PMID 34199813]
- RPS27A+UBE2V2 complex activates NEURL1B [SIGNOR; PMID 34199813]
- RPS27A+UBE2W complex activates NEURL1B [SIGNOR; PMID 34199813]
- RPS27A+UBE2Z complex activates NEURL1B [SIGNOR; PMID 34199813]
- UBA52+UBE2A complex activates NEURL1B [SIGNOR; PMID 34199813]
- UBA52+UBE2B complex activates NEURL1B [SIGNOR; PMID 34199813]
- UBA52+UBE2C complex activates NEURL1B [SIGNOR; PMID 34199813]
- UBA52+UBE2D1 complex activates NEURL1B [SIGNOR; PMID 34199813]
- UBA52+UBE2D2 complex activates NEURL1B [SIGNOR; PMID 34199813]
- UBA52+UBE2D3 complex activates NEURL1B [SIGNOR; PMID 34199813]
- UBA52+UBE2D4 complex activates NEURL1B [SIGNOR; PMID 34199813]
- UBA52+UBE2E1 complex activates NEURL1B [SIGNOR; PMID 34199813]
- UBA52+UBE2E2 complex activates NEURL1B [SIGNOR; PMID 34199813]
- UBA52+UBE2E3 complex activates NEURL1B [SIGNOR; PMID 34199813]
- UBA52+UBE2G1 complex activates NEURL1B [SIGNOR; PMID 34199813]
- UBA52+UBE2G2 complex activates NEURL1B [SIGNOR; PMID 34199813]
- UBA52+UBE2H complex activates NEURL1B [SIGNOR; PMID 34199813]
- UBA52+UBE2I complex activates NEURL1B [SIGNOR; PMID 34199813]
- UBA52+UBE2J1 complex activates NEURL1B [SIGNOR; PMID 34199813]
- UBA52+UBE2J2 complex activates NEURL1B [SIGNOR; PMID 34199813]
- UBA52+UBE2K complex activates NEURL1B [SIGNOR; PMID 34199813]
- UBA52+UBE2L3 complex activates NEURL1B [SIGNOR; PMID 34199813]
- UBA52+UBE2L5 complex activates NEURL1B [SIGNOR; PMID 34199813]
- UBA52+UBE2L6 complex activates NEURL1B [SIGNOR; PMID 34199813]
- UBA52+UBE2M complex activates NEURL1B [SIGNOR; PMID 34199813]
- UBA52+UBE2N complex activates NEURL1B [SIGNOR; PMID 34199813]
- UBA52+UBE2NL complex activates NEURL1B [SIGNOR; PMID 34199813]
- UBA52+UBE2Q1 complex activates NEURL1B [SIGNOR; PMID 34199813]
- UBA52+UBE2Q2 complex activates NEURL1B [SIGNOR; PMID 34199813]
- UBA52+UBE2R2 complex activates NEURL1B [SIGNOR; PMID 34199813]
- UBA52+UBE2S complex activates NEURL1B [SIGNOR; PMID 34199813]
- UBA52+UBE2T complex activates NEURL1B [SIGNOR; PMID 34199813]
- UBA52+UBE2U complex activates NEURL1B [SIGNOR; PMID 34199813]
- UBA52+UBE2V1 complex activates NEURL1B [SIGNOR; PMID 34199813]
- UBA52+UBE2V2 complex activates NEURL1B [SIGNOR; PMID 34199813]
- UBA52+UBE2W complex activates NEURL1B [SIGNOR; PMID 34199813]
- UBA52+UBE2Z complex activates NEURL1B [SIGNOR; PMID 34199813]
- UBB+UBE2A complex activates NEURL1B [SIGNOR; PMID 34199813]
- UBB+UBE2B complex activates NEURL1B [SIGNOR; PMID 34199813]
- UBB+UBE2C complex activates NEURL1B [SIGNOR; PMID 34199813]
- UBB+UBE2D1 complex activates NEURL1B [SIGNOR; PMID 34199813]
- UBB+UBE2D2 complex activates NEURL1B [SIGNOR; PMID 34199813]
- UBB+UBE2D3 complex activates NEURL1B [SIGNOR; PMID 34199813]
- UBB+UBE2D4 complex activates NEURL1B [SIGNOR; PMID 34199813]
- UBB+UBE2E1 complex activates NEURL1B [SIGNOR; PMID 34199813]
- UBB+UBE2E2 complex activates NEURL1B [SIGNOR; PMID 34199813]
- UBB+UBE2E3 complex activates NEURL1B [SIGNOR; PMID 34199813]
- UBB+UBE2G1 complex activates NEURL1B [SIGNOR; PMID 34199813]
- UBB+UBE2G2 complex activates NEURL1B [SIGNOR; PMID 34199813]
- UBB+UBE2H complex activates NEURL1B [SIGNOR; PMID 34199813]
- UBB+UBE2I complex activates NEURL1B [SIGNOR; PMID 34199813]
- UBB+UBE2J1 complex activates NEURL1B [SIGNOR; PMID 34199813]
- UBB+UBE2J2 complex activates NEURL1B [SIGNOR; PMID 34199813]
- UBB+UBE2K complex activates NEURL1B [SIGNOR; PMID 34199813]
- UBB+UBE2L3 complex activates NEURL1B [SIGNOR; PMID 34199813]
- UBB+UBE2L5 complex activates NEURL1B [SIGNOR; PMID 34199813]
- UBB+UBE2L6 complex activates NEURL1B [SIGNOR; PMID 34199813]
- UBB+UBE2M complex activates NEURL1B [SIGNOR; PMID 34199813]
- UBB+UBE2N complex activates NEURL1B [SIGNOR; PMID 34199813]
- UBB+UBE2NL complex activates NEURL1B [SIGNOR; PMID 34199813]
- UBB+UBE2Q1 complex activates NEURL1B [SIGNOR; PMID 34199813]
- UBB+UBE2Q2 complex activates NEURL1B [SIGNOR; PMID 34199813]
- UBB+UBE2R2 complex activates NEURL1B [SIGNOR; PMID 34199813]
- UBB+UBE2S complex activates NEURL1B [SIGNOR; PMID 34199813]
- UBB+UBE2T complex activates NEURL1B [SIGNOR; PMID 34199813]
- UBB+UBE2U complex activates NEURL1B [SIGNOR; PMID 34199813]
- UBB+UBE2V1 complex activates NEURL1B [SIGNOR; PMID 34199813]
- UBB+UBE2V2 complex activates NEURL1B [SIGNOR; PMID 34199813]
- UBB+UBE2W complex activates NEURL1B [SIGNOR; PMID 34199813]
- UBB+UBE2Z complex activates NEURL1B [SIGNOR; PMID 34199813]
- UBC+UBE2A complex activates NEURL1B [SIGNOR; PMID 34199813]
- UBC+UBE2B complex activates NEURL1B [SIGNOR; PMID 34199813]
- UBC+UBE2C complex activates NEURL1B [SIGNOR; PMID 34199813]
- UBC+UBE2D1 complex activates NEURL1B [SIGNOR; PMID 34199813]
- UBC+UBE2D2 complex activates NEURL1B [SIGNOR; PMID 34199813]
- UBC+UBE2D3 complex activates NEURL1B [SIGNOR; PMID 34199813]
- UBC+UBE2D4 complex activates NEURL1B [SIGNOR; PMID 34199813]
- UBC+UBE2E1 complex activates NEURL1B [SIGNOR; PMID 34199813]
- UBC+UBE2E2 complex activates NEURL1B [SIGNOR; PMID 34199813]
- UBC+UBE2E3 complex activates NEURL1B [SIGNOR; PMID 34199813]
- UBC+UBE2G1 complex activates NEURL1B [SIGNOR; PMID 34199813]
- UBC+UBE2G2 complex activates NEURL1B [SIGNOR; PMID 34199813]
- UBC+UBE2H complex activates NEURL1B [SIGNOR; PMID 34199813]
- UBC+UBE2I complex activates NEURL1B [SIGNOR; PMID 34199813]
- UBC+UBE2J1 complex activates NEURL1B [SIGNOR; PMID 34199813]
- UBC+UBE2J2 complex activates NEURL1B [SIGNOR; PMID 34199813]
- UBC+UBE2K complex activates NEURL1B [SIGNOR; PMID 34199813]
- UBC+UBE2L3 complex activates NEURL1B [SIGNOR; PMID 34199813]
- UBC+UBE2L5 complex activates NEURL1B [SIGNOR; PMID 34199813]
- UBC+UBE2L6 complex activates NEURL1B [SIGNOR; PMID 34199813]
- UBC+UBE2M complex activates NEURL1B [SIGNOR; PMID 34199813]
- UBC+UBE2N complex activates NEURL1B [SIGNOR; PMID 34199813]
- UBC+UBE2NL complex activates NEURL1B [SIGNOR; PMID 34199813]
- UBC+UBE2Q1 complex activates NEURL1B [SIGNOR; PMID 34199813]
- UBC+UBE2Q2 complex activates NEURL1B [SIGNOR; PMID 34199813]
- UBC+UBE2R2 complex activates NEURL1B [SIGNOR; PMID 34199813]
- UBC+UBE2S complex activates NEURL1B [SIGNOR; PMID 34199813]
- UBC+UBE2T complex activates NEURL1B [SIGNOR; PMID 34199813]
- UBC+UBE2U complex activates NEURL1B [SIGNOR; PMID 34199813]
- UBC+UBE2V1 complex activates NEURL1B [SIGNOR; PMID 34199813]
- UBC+UBE2V2 complex activates NEURL1B [SIGNOR; PMID 34199813]
- UBC+UBE2W complex activates NEURL1B [SIGNOR; PMID 34199813]
- UBC+UBE2Z complex activates NEURL1B [SIGNOR; PMID 34199813]

Intercellular roles and location: intracellular